mannosylglycerate biosynthesis II

Source: MetaCyc pathway diagram

Identifier: PWY-5658

Processes:
1. D-glycerate + GDP-α-D-mannose => 2-O-(α-D-mannosyl)-D-glycerate + H+ + GDP
   catalysed by: Mgs (needs or is activated by Mg2+)
